SP3 (Sp3 transcription factor)
Signalling relations curated in SPIKE. Organism: Homo sapiens.

- Downstream: SP3 activates (+) IL10 by transcription regulation [Saraiva 2010, PMID 20154735]
- Downstream: SP3 activates (+) HAS2 by transcription regulation [Monslow 2006, PMID 16603733]
- Interacts with: GCH1 (Y2H) [PMID 16696853, 17145710]; GABPA (IP) [PMID 11237613]; WHR1 (Y2H) [PMID 14667819, 17145710]